Organism: Cyanothece sp. (strain PCC 7425 / ATCC 29141)

Member: Glutamyl-tRNA reductase, gene hemA (Cyan7425_3501), UniProt B8HR03, EC 1.2.1.70
  (S)-4-amino-5-oxopentanoate + tRNA(Glu) + NADP(+) = L-glutamyl-tRNA(Glu) + NADPH + H(+) [RHEA:12344]
  Function: Catalyzes the NADPH-dependent reduction of glutamyl-tRNA(Glu) to glutamate 1-semialdehyde (GSA).
  Evidence for the pathway: by sequence model
Member: Glutamate-1-semialdehyde 2,1-aminomutase, gene hemL (Cyan7425_4345), UniProt B8HYK1, EC 5.4.3.8
  (S)-4-amino-5-oxopentanoate = 5-aminolevulinate [RHEA:14265]
  Cofactors: pyridoxal 5'-phosphate
  Location: Cytoplasm
  Evidence for the pathway: by sequence model

Pathway: chlorophyll biosynthesis (porphyrin-containing compound metabolism) in Cyanothece sp. (strain PCC 7425 / ATCC 29141).
